solasodine and soladulcidine biosynthesis

Organisms with evidence: Solanum lycopersicum
Source: PlantCyc 17.0

Steps:
1. cholesterol + a reduced [NADPH-hemoprotein reductase] + dioxygen => (22R)-22-hydroxycholesterol + an oxidized [NADPH-hemoprotein reductase] + H2O (EC 1.14.14; RXN18C3-235)
   enzyme: cholesterol 22-hydroxylase [Solanum tuberosum], encoded by GAME6; evidence: PMID 27307258. Note: Searching the potato unigene database for cytochrome P450 dependent oxygenases expressed mainly in flowers and tuber sprouts of Solanum tuberosum allowed the identification of the PGA2 gene, probably encoding for a steroid 22-hydroxylase. The PGA2 cDNA has a 52% amino acid sequence identity with another potato cytochrome P450 protein, encoded by PAG1 and shows a 45% sequence homology with an cytochrome P450 enzyme (CYP72A154) from Glycorrhiza uralensis involved in the biosynthesis of the triterpenoid saponin glycyrrhizin. The PGA2 has been found to be located at chromosome 7. The molecular function of the PGA2 encoded protein was shown in in vitro and in vivo experiments. RNAi downregulated PGA2 plants showed an significant lower content of steroidal glycoalkaloids (SGA) such as solanidine coinciding with lower transcripts of the PGA2 gene. In addition, PGA2 downregulated plants accumulated cholesterol and minor amounts of (25S)-26-hydroxycholesterol. In vitro expression of the PGA2 gene in insect cells ( Spodoptera frugiperda) confirmed the formation of (22R)-hydroxycholesterol from cholesterol under addition of NADPH. The accumulation of cholesterol in PGA2 downregulated potato plants and the conversion of cholesterol into (22R)-hydroxycholesterol of the recombinant expressed PGA2 protein clearly confirmed the molecular function of the PGA2 encoded protein as cholesterol 22-hydroxylase.
   enzyme: enzyme [Solanum tuberosum], encoded by Soltu.DM.07G014190
2. (22R)-22-hydroxycholesterol + dioxygen + a reduced [NADPH-hemoprotein reductase] => (22R)-22,26-dihydroxycholesterol + H2O + an oxidized [NADPH-hemoprotein reductase] (EC 1.14.14; RXN18C3-3)
   enzyme: 22-hydroxycholesterol 26-hydroxylase [Solanum lycopersicum], encoded by GAME8; evidence: PMID 23788733. Note: GAME8 (Glycoalkaloid metabolism 8), a gene presumably encoding for a cytochrome P450 dependent monooxygenase was identified in Solanum lycopersicum and silenced using the virus-induced gene silencing (VIGS) assay. GAME8 belongs to a group of genes which are clustered on chromosome 7 assumed to be involved in the biosynthesis of the steroidal alkaloid α-tomatine. GAME8 silenced plants accumulated (22R)-hydroxycholesterol (both R- and S-isomers) indicating the molecular function of the encoded protein as 22-hydroxycholesterol 26-hydroxylase.
   enzyme: 22-hydroxycholesterol 26-hydroxylase [Solanum tuberosum], encoded by PGA1; evidence: PMID 27307258. Note: Searching the potato unigene database for cytochrome P450 dependent oxygenases expressed mainly in flowers and tuber sprouts of Solanum tuberosum allowed the identification of the PGA1 gene, probably encoding for a steroid 26-hydroxylase. The PGA1 cDNA has a 52% amino acid sequence identity with another potato cytochrome P450 protein, encoded by PAG2 and also shows a high sequence homology with an cytochrome P450 enzyme (CYP72A154) from Glycorrhiza uralensis involved in the biosynthesis of the triterpenoid saponin glycyrrhizin. The PGA1 has been found to be located at chromosome 6. The molecular function of the PGA1 encoded protein was shown in in vitro and in vivo experiments. RNAi downregulated PGA1 plants showed an significant lower content of steroidal glycoalkaloids (SGA) such as solanidine coinciding with lower expression values of the PGA1 gene. In addition, PGA1 downregulated plants accumulated (22R)-hydroxycholesterol and derivates such as enantiomers of that compound, but did not accept cholesterol as substrate. In vitro expression of the PGA1 gene in insect cells ( Spodoptera frugiperda) confirmed the formation of 22,26-dihydroxycholesterol from (22R)-hydroxycholesterol under addition of NADPH. The accumulation of (22R)-hydroxycholesterol in PGA1 downregulated potato plants and the conversion of (22R)-hydroxycholesterol into 22,26-dihydroxycholesterol of the recombinant expressed PGA1 protein clearly confirmed the molecular function of the PGA1 encoded protein as 22-hydroxycholesterol 26-hydroxylase.
   enzyme: enzyme [Solanum tuberosum], encoded by Soltu.DM.06G018370
3. (22R)-22,26-dihydroxycholesterol + 2-oxoglutarate + dioxygen => 16α,22,26-trihydroxycholesterol + succinate + CO2 (EC 1.14.11; RXN18C3-236)
   no enzyme is linked to this step in the database
4. 16α,22,26-trihydroxycholesterol + an oxidized electron carrier => furostanol-26-alcohol + a reduced two electron carrier (RXN18C3-237)
   no enzyme is linked to this step in the database
5. furostanol-26-alcohol + dioxygen + a reduced [NADPH-hemoprotein reductase] => furostanol-26-aldehyde + H2O + an oxidized [NADPH-hemoprotein reductase] (EC 1.14.19; RXN18C3-5)
   enzyme: 22-hydroxycholesterol 26-oxidase [Solanum lycopersicum], encoded by GAME4; evidence: PMID 23788733, 19415927. Note: GAME4 (Glycoalkaloid metabolism 4), a gene presumably encoding for a cytochrome P450 dependent oxygenase was identified in Solanum lycopersicum and characterized in transgenic plants where GAME4 had been silenced or overexpressed. Together with the putative transaminase GAME12, GAME4 is located on chromosome 12, hence outside the main gene cluster for the biosynthesis of the steroidal alkaloid α-tomatine located on chromosome 7. GAME4 silenced plants were defined by severely decreased amounts of the steroidal alkaloid α-tomatine and increased the amount of steroidal saponins such as uttroside B indicating that the GAME4 encoded protein represented an branch point in the biosynthesis towards α-tomatine before the introduction of nitrogen. Moreover, GAME4 overexpressing plants significantly increased the production of α-tomatine and esculeoside A, the latter being known to be formed from α-tomatine during tomato ripening.
6. furostanol-26-aldehyde + an aminated amino group donor => 26-amino-furostanol + a deaminated amino group donor (EC 2.6.1; RXN18C3-6)
   enzyme: furostanol 26-aldehyde transaminase [Solanum lycopersicum], encoded by GAME12; evidence: PMID 23788733. Note: GAME12 (Glycoalkaloid metabolism 12), a gene presumably encoding for a transaminase was identified in Solanum lycopersicum and silenced using the virus-induced gene silencing (VIGS) assay. Together with the putative cytochrome P450 oxygenase GAME4, GAME12 is located on chromosome 12, hence outside the main gene cluster for the biosynthesis of the steroidal alkaloid α-tomatine located on chromosome 7. GAME12 and GAME4 have been shown to be highly coexpressed. GAME12 silenced plants accumulated nitrogen-lacking steroidal saponins such as the furostanol-type saponin furostanol-26-alcohol indicating the molecular function of the GAME12 encoded protein in the α-tomatine biosynthetic pathway as furostanol 26-aldehyde transaminase.
7. 26-amino-furostanol => solasodine + H2O (RXN18C3-7)
   no enzyme is linked to this step in the database
8. solasodine + NADP+ => solasod-4-en-3-one + NADPH + H+ (RXN-20586)
   no enzyme is linked to this step in the database
9. solasod-4-en-3-one + NADPH + H+ => solasod-3-one + NADP+ (RXN-20587)
   no enzyme is linked to this step in the database
10. solasod-3-one + NADPH + H+ => soladulcidine + NADP+ (RXN-20588)
   no enzyme is linked to this step in the database

Genes (7): GAME6, Soltu.DM.07G014190, GAME8, PGA1, Soltu.DM.06G018370, GAME4, GAME12

Identifier: PWY18C3-2
Pathway class: Alkaloid Biosynthesis
Part of: superpathway of glycoalkaloid metabolism (Solanaceae)
Linked pathways: solasodine -> solasodine glycosylation; cholesterol -> cholesterol biosynthesis (plants, early side-chain reductase)
Expected taxonomic range: Solanaceae
References: PMID 17090106, 22069686, 25556315, 18944982, 18624637, 10477313, 24079774, 25821990, 11783842, 25217510, 21333312, 10973093, 25951908, 23788733, 12692338, 23473422

Summary:
Tomato (Solanum lycopersicum) and potato (Solanum tuberosum) are staple vegetable crops which constitute a large part of the daily diet worldwide. Besides being a source for starch (energy), protein, fiber and vitamins, potato and tomato also contain specialized (secondary) metabolites with adverse nutritive properties [PMID 17090106]. Steroidal glycoalkaloids such as α-tomatine (see α-tomatine biosynthesis) and derivatives thereof are considered antinutritional compounds [PMID 23788733] which cannot completely be removed from food [PMID 17090106]. In certain concentrations or consumed by susceptible persons steroidal glycoalkaloids may be even toxic, causing digestive problems and hamper the absorption of nutrients [PMID 22069686, 25556315]. On the other side, steroidal alkaloids have been reported to serve as phytoanticipins and provide a protective shield against pathogens of all kinds including bacteria and fungi and are even effective against animals and other plants [PMID 18944982, 18624637]. Some fungal and bacterial pathogens have developed a detoxifying response towards steroidal glycoalkaloids by attacking the lycotetraose moiety of α-tomatine, a modification which may reduce the toxicity for the attackers (see α-tomatine degradation) [PMID 18944982, 10477313]. In addition, tomato steroidal alkaloids such as the aglycon 26-amino-furostanol, the glycosylated α-tomatine and other Solanaceae glycoalkaloids have been proven to possess many beneficial traits for humans and exhibit anticarcinogenic, cardioprotective and immunostimulating properties (summarized in [PMID 24079774, 25821990]). It has long been proposed and shown in feeding experiments that both steroidal alkaloids and non-nitrogenous steroidal saponins [PMID 11783842, 21333312, 25217510] may include cholesterol as intermediate metabolite (see cholesterol biosynthesis (plants)) (summarized in ). A positive correlation between sterols (cholesterol) and glycoalkaloid biosynthesis has been observed in transgenic potato plants overexpressing essential enzymes involved in sterol biosynthesis, which strongly supports the view of cholesterol serving as a branch point metabolite towards steroidal glycoalkaloids [PMID 12692338]. Glycosyltransferases and cytochrome P450 dependent oxygenases are known as enzymes central to the modification of specialized metabolites such as steroidal glycoalkaloids and terpenoid saponins [PMID 10973093, 25951908]. The 10 genes involved in the biosynthesis of solasodine (this pathway) and further to α-tomatine (see α-tomatine biosynthesis) in Solanum lycopersicum are mostly organized in gene clusters on chromosome 7 (6 genes) and chromosome 12 (2 genes) [PMID 23788733]. The first conversion of cholesterol to (22R)-hydroxycholesterol is part of a more complex reaction and has been shown to be possibly catalyzed by an cytochrome P450 dependent oxygenase named GAME7 (Glycoalkaloid metabolism = GAME) but detailed genetic and biochemical experiments are still outstanding. The following steps in the pathway have been elucidated by virus induced gene silencing (VIGS), transgenic plants and metabolic profiling as well as in vitro assays with purified recombinant enzymes. GAME8 silenced tomato plants accumulated (22R)-hydroxycholesterol indicating that the encoded protein acts as 22-hydroxycholesterol 26-hydroxylase (cytochrome P450) and catalyzes the formation of 22,26-dihydroxycholesterol which is subsequently converted to furostanol-26-alcohol. The involved reactions are not yet completely understood but the participation of GAME 11 and GAME6 encoded proteins has been made plausible in respective mutants [PMID 23788733]. The cytochrome P450 dependent GAME4 encoded protein then oxidizes furostanol-26-alcohol to furostanol-26-aldehyde which could be demonstrated in plants with either the silenced or the overexpressed GAME4 gene and concomitant metabolite profiling [PMID 23788733]. The furostanol-26-alcohol is also a possible metabolite from which pathway(s) towards steroidal saponins such as uttroside B branches out. The reaction mechanism of the following transamination of furostanol-26-aldehyde to form 26-amino-furostanol catalyzed by the GAME12 encoded furostanol 26-aldehyde transaminase [PMID 23788733] has been confirmed by feeding experiments of stable isotope labeled compounds [PMID 23473422]. The reaction that generates solasodine has not yet been elucidated but the subsequent series of glycosylations adding the lycotetraose to tomatidine could be experimentally verified (see α-tomatine biosynthesis).
